Cofactor biosynthesis: Regeneration in an organism that the file does not name
Subsystem of OptFlux repository model iLB1027, a genome-scale metabolic model of an organism that the file does not name. It holds 4 reactions and 5 genes.
The model file names no subsystems; reactions are grouped by the subsystem or pathway that their identifiers have in BiGG, VMH, KEGG or MetaCyc, so a group may be only a fragment of its pathway.

1. Ferredoxin/thioredoxin reductase (FTR_h), EC 1.8.7.2
   Thioredoxin disulfide, oxidized + 2 H+ + 2 Ferredoxin (reduced) [2Fe-2S] → 2 Ferredoxin (oxidized) [2Fe-2S] + Thioredoxin, reduced  (chloroplast)
   Genes: G_303866

2. Ferredoxin:NADP reductase (FRNDPR_m)
   2 Ferredoxin (reduced) [2Fe-2S] + NADP+ + H+ ⇌ 2 Ferredoxin (oxidized) [2Fe-2S] + NADPH  (mitochondrion)
   Genes: G_304042

3. NADH:ferricytochrome-b5 oxidoreductase (FCYTOB5OXR_c)
   NADH + 2 Ferricytochrome b5 ⇌ NAD+ + H+ + 2 Ferrocytochrome b5  (cytoplasm)
   Genes: G_300636 or G_305264

4. NADH:ferricytochrome-b5 oxidoreductase (FCYTOB5OXR_m)
   2 Ferricytochrome b5 + NADH ⇌ 2 Ferrocytochrome b5 + NAD+ + H+  (mitochondrion)
   Genes: G_302658

Genes: G_303866, G_304042, G_300636, G_305264, G_302658